Prss8 (MGI:MGI:1923810)
Organism: Mus musculus
Type: Gene Ontology causal activity model

Annotated activities:
- Prss8 acts causally upstream of or within hair follicle development [mutant phenotype: MGI:MGI:48632]
- Prss8 acts causally upstream of or within positive regulation of sodium ion transport [genetic interaction: PMID 16941024]